A compound

Properties:
Formula: C27H40O7
Exact mass: 476.2774
Mol weight: 476.6023

Name of this compound: Cyclic-3,20-bis(1,2-ethanediyl acetal)-11alpha-(acetyloxy)-5alpha,6alpha-epoxypregnane-3,20-dione
KEGG compound C14990

Cross-references:
PubChem: 17395987
ChEBI: 79513
NIKKAJI: J2.791.475F
